MNXR173146: D-Ribose:NADP+ 1-oxidoreductase

Reaction: 2 H(+) (MNXM1) + D-ribonate (MNXM4556) + NADPH (MNXM738702) = beta-D-ribofuranose (MNXM3548) + NADP(+) (MNXM5) + H2O (WATER)
Mass and charge balanced.
Compounds:
- H(+) (MNXM1; mnx:PROTON), H, charge 1, SMILES [H+]
- D-ribonate (MNXM4556; chebi:17773), C5H9O6, charge -1, SMILES O=C([O-])[C@H](O)[C@H](O)[C@H](O)CO
- NADPH (MNXM738702; chebi:57783), C21H26N7O17P3, charge -4, SMILES NC(=O)C1=CN([C@@H]2O[C@H](COP(=O)([O-])OP(=O)([O-])OC[C@H]3O[C@@H](N4C=NC5=C4N=CN=C5N)[C@H](OP(=O)([O-])[O-])[C@@H]3O)[C@@H](O)[C@H]2O)C=CC1
- beta-D-ribofuranose (MNXM3548; chebi:47002), C5H10O5, charge 0, SMILES OC[C@H]1O[C@@H](O)[C@H](O)[C@@H]1O
- NADP(+) (MNXM5; chebi:58349), C21H25N7O17P3, charge -3, SMILES NC(=O)C1=CC=C[N+]([C@@H]2O[C@H](COP(=O)([O-])OP(=O)([O-])OC[C@H]3O[C@@H](N4C=NC5=C4N=CN=C5N)[C@H](OP(=O)([O-])[O-])[C@@H]3O)[C@@H](O)[C@H]2O)=C1
- H2O (WATER; mnx:WATER), H2O, charge 0, SMILES [H]O[H]
EC numbers: 1.1.1.115 (ribose 1-dehydrogenase (NADP(+)))

The same reaction in each source database:
- ModelSEED rxn15117 (D-Ribose:NADP+ 1-oxidoreductase; D-ribose dehydrogenase (NADP+); D-ribose:NADP+ 1-oxidoreductase; NADP-pentose-dehydrogenase; R01079; ribose 1-dehydrogenase (NADP); ribose 1-dehydrogenase (NADP+)): H2O + NADP + beta-D-Ribofuranose = NADPH + 2 H+ + D-Ribonate
